Organism: Bacillus halodurans C-125
Source: RegPrecise 3
Regulator type: RNA regulatory element
Size: 1 genes in 1 operons
Method: comparative genomics reconstruction; positions are relative to the first gene's start codon

Regulated operons:
- trpS. Element: TATGTTTGCAATGAT... at -404 (score 119.9). Genes: trpS (BH2200): Tryptophanyl-tRNA synthetase (EC 6.1.1.2).

Regulon: T-box(Trp) regulon
Biological process: Amino acid metabolism
Effector: Trp-tRNA
Regulator family: RF00230
Regulog: T-box(Trp) - Bacillales
